N-acetylmuramate degradation in Rhodopirellula baltica (strain DSM 10527 / NCIMB 13988 / SH1)

Class: Amino-sugar metabolism

Member: N-acetylmuramic acid 6-phosphate etherase, gene murQ (RB7514), UniProt Q7UNL6, EC 4.2.1.126
  N-acetyl-D-muramate 6-phosphate + H2O = N-acetyl-D-glucosamine 6-phosphate + (R)-lactate [RHEA:26410]
  Function: Specifically catalyzes the cleavage of the D-lactyl ether substituent of MurNAc 6-phosphate, producing GlcNAc 6-phosphate and D-lactate.
  Evidence for the pathway: by sequence model
